Organism: Pseudomonas aeruginosa PAO1
Location: Cytoplasmic Membrane
General function: transmembrane transport, transport
Specific function: transmembrane transporter activity, transporter activity

## Gene Ontology
Component: membrane; integral component of membrane
Function: transmembrane transporter activity; transporter activity
Process: transmembrane transport; transport

Protein: probable major facilitator superfamily (MFS) transporter probable MFS transporter (PA0703)